Caption: Schematic model of the NF-κB pathway in the regulation of the human SLC52A3 transactivation. Environmental stimuli that activate NF-κB p65/Rel-B cause phosphorylation of IκB, which is followed by its ubiquitination and subsequent degradation. This results in the exposure of the nuclear localization signals (NLS) on NF-κB p65/Rel-B subunits and the subsequent translocation of the molecule to the nucleus. In the nucleus, NF-κB p65/Rel-B bind to their consensus sequence in the human SLC52A3, resulting in SLC52A3 transcriptional activation
Paper: SLC52A3 expression is activated by NF-κB p65/Rel-B and serves as a prognostic biomarker in esophageal cancer. Lin Long, et al. Cell Mol Life Sci. 2018;75(14):2643-2661. PMC6003972, Fig. 7
Pathway figure: Schematic model of the NFKB pathway in the regulation of the human SLC52A3 transactivation
